orphan toxin OrtT
KEGG ortholog K28274
Symbol: ortT

Genes in model organisms
- Escherichia coli K-12 MG1655: ortT
